Pathway figure: CAMP-PKA pathway regulates prey sensing and trap morphogenesis in the nematode-trapping fungus Arthrobotrys oligospora
Paper: The cAMP-PKA pathway regulates prey sensing and trap morphogenesis in the nematode-trapping fungus Arthrobotrys oligospora. Sheng-An Chen, et al. G3 (Bethesda). 2022 Oct;12(10):jkac217. PMC9526039, F4
Text mining of the figure suggests these Homo sapiens genes: FZD4, NMUR1, LPAR3, LGR6, MRGPRX3, MRGPRX4, GPR151, OXER1, GPRC6A, MRGPRX1, VN1R17P, GPR166P, GRM1, GRM2, GRM3, GRM4, GRM5, GRM6, GRM7, GRM8, CASR, GABBR1, GABBR2, GPR156, GPR158, GPR179, GPRC5A, GPRC5B, GPRC5C, GPRC5D, GPHA2, ATP8A2, GNAO1, GNAI1, GNAI2, GNAI3, GNAT1, GNAT2, GNAT3, GNAZ, GNAS, GNAL, GNAQ, GNA11, GNA14, GNA15, GNA12, GNA13, PRKAR1A, PRKAR1B, PRKAR2A, PRKAR2B, PRKACA, PRKACB, PRKACG, ACP5, CD40LG, TRAF2, TRRAP, TDRD7, SCYL1

Caption: Hypothetical model of cAMP-PKA signaling during prey sensing and trap development in A. oligospora. Nematode-derived signals activate unidentified GPCRs of A. oligospora, leading to dissociation of the heterotrimeric G-protein complex and release of the Gα Gpa2. Gpa2 then activates the downstream adenylate cyclase Cyr1, leading to an increase in cAMP levels. cAMP binds to regulatory Bcy1 subunits of PKA to activate its Tpk2 catalytic subunits that phosphorylate the downstream substrates required for trap morphogenesis.
